RNF135: pathway-derived functional interactions
Reactome functional interaction network. Organism: Homo sapiens.

- RNF135 acts on [catalysis, inhibition, same complex, shared input] TBK1.
- RNF135 acts on [catalysis, inhibition, shared input] TRIM25.
- RNF135 acts on [catalysis, same complex, shared input] CHUK, IKBKB, IKBKG, RIGI.
- RNF135 is acted on by [catalysis, same complex, shared input] ITCH.
- RNF135 is acted on by [catalysis] OTUD5, RNF216.
- RNF135 is functionally linked, without direction, to [same complex, same reaction, shared input] NLRC5.
- RNF135 is functionally linked, without direction, to [same complex, shared input] ATG12, ATG5, CASP10, CASP8, FADD, IKBKE, IRF3, IRF7, MAP3K1, MAVS, PCBP2, RIPK1, TANK, TRAF2, TRAF3, TRAF6.
- RNF135 is functionally linked, without direction, to [same reaction] NLRX1.
- RNF135 is functionally linked, without direction, to [shared input] IFIH1, SIKE1, TRIM4.